Reaction: GDP (MNXM1103287) + G13052 (MNXM7901) = [Protein]-L-serine (MNXM728740) + GDP-L-fucose (MNXM731357)
Not balanced or not checked.

The same reaction in each source database:
- KEGG: GDP-L-fucose + [Protein]-L-serine <=> GDP + G13052

Names: GDP-beta-L-fucose:polypeptide O-alpha-L-fucosyltransferase; peptide-O-fucosyltransferase
EC numbers: 2.4.1.221 (peptide-O-fucosyltransferase)
Source identifiers: KEGG R09295
MetaNetX MNXR112726
